tirandamycin E (cpd33382) in ModelSEED biochemistry

formula C22H28NO7, charge -1, mass 419.474; SMILES CC(/C=C/C([O-])=C1\C(=O)CNC1=O)=C\[C@@H](C)[C@H]1OC2(C)OC([C@@H](O)C3O[C@@]32C)[C@@H]1C; InChIKey PPAGWZPNZAEPAJ-HUKGLPIOSA-M

MetaCyc CPD-18215

Formed in:
- NADPH + O2 + H+ + tirandamycin F => H2O + NADP + tirandamycin E (rxn47636, EC 1.14.13.M7)
Consumed in:
- Acceptor + tirandamycin E <=> Donor-H2 + tirandamycin A (rxn44584)